# UBE2O (ubiquitin conjugating enzyme E2 O)

Organism: Homo sapiens
Source: CollecTRI2
Regulator class: candidate transcription cofactor
Content: signed links from curated resources and from text mining of abstracts (ExTRI2); counts in brackets are statements of an increase or a decrease

Activated targets (5):
- CCND1 (cyclin D1): ExTRI2; PMID 34790050
- HAMP (hepcidin antimicrobial peptide): ExTRI2 (2 up, 0 down); PMID 35668470
- HIF1A (hypoxia inducible factor 1 subunit alpha): ExTRI2; PMID 34790050
- MYC (MYC proto-oncogene, bHLH transcription factor): ExTRI2; PMID 34790050
- SREBF1 (sterol regulatory element binding transcription factor 1): ExTRI2; PMID 34790050

Repressed targets (10):
- BAP1 (BRCA1 associated deubiquitinase 1): ExTRI2; PMID 24703950
- BIN1 (bridging integrator 1): ExTRI2; PMID 36068586
- BMAL1 (basic helix-loop-helix ARNT like 1): ExTRI2 (1 up, 1 down); PMID 29871923
- BMP2 (bone morphogenetic protein 2): ExTRI2; PMID 32375794
- CCND2 (cyclin D2): ExTRI2; PMID 28673317
- IFIT3 (interferon induced protein with tetratricopeptide repeats 3): ExTRI2; PMID 38129382
- MAF (MAF bZIP transcription factor): ExTRI2 (0 up, 2 down); PMID 28673317
- PRKAA2 (protein kinase AMP-activated catalytic subunit alpha 2): ExTRI2; PMID 34790050
- SMAD6 (SMAD family member 6): ExTRI2 (0 up, 2 down); PMID 35668470, 32375794
- SMAD7 (SMAD family member 7): ExTRI2; PMID 35668470

Targets with no sign in the literature, given a negative sign by the database's default rules (2):
- PLEKHG4 (pleckstrin homology and RhoGEF domain containing G4): ExTRI2; PMID 37336836
- RECQL4 (RecQ like helicase 4): ExTRI2; PMID 34921745
